MNXR160038: O-antigen group O:56 polymerase yielding a long O antigen length (25 repeat units)

Reaction: Periplasmic O antigen group O:56 polysaccharide with a long chain length (25 repeat units + 24 undecaprenyl diphosphate = 25 Periplasmic O antigen group O:56 repeat unit on undecaprenyl diphosphate carrier
Not balanced or not checked.
Compounds:
- Periplasmic O antigen group O:56 polysaccharide with a long chain length (25 repeat units (MNXM1092377; biggM:OA56__L)
- undecaprenyl diphosphate (MNXM1364680; chebi:53042), C55H92O7P2, charge 0, SMILES CC(C)=CCCC(C)=CCCC(C)=CCCC(C)=CCCC(C)=CCCC(C)=CCCC(C)=CCCC(C)=CCCC(C)=CCCC(C)=CCCC(C)=CCOP(=O)(O)OP(=O)(O)O
- Periplasmic O antigen group O:56 repeat unit on undecaprenyl diphosphate carrier (MNXM1094375; biggM:udcdpglcnac_a1_3_galnac_b1_4_rib_b1_3_qui4N)

The same reaction in each source database:
- BiGG OA56PL (O-antigen group O:56 polymerase yielding a long O antigen length (25 repeat units)): 24 Undecaprenyl diphosphate + Periplasmic O antigen group O:56 polysaccharide with a long chain length (25 repeat units = 25 Periplasmic O antigen group O:56  repeat unit on undecaprenyl diphosphate carrier
